pathway: Fatty acid degradation

ModelSEED model template for Gram-positive bacteria, version 7. Each reaction is followed by the functional roles that bring it into a model.

Acetyl-CoA + Butyryl-CoA <=> CoA + 3-Oxohexanoyl-CoA (rxn00874; conditional)
  requires: 3-ketoacyl-CoA thiolase [isoleucine degradation] (EC 2.3.1.16) OR 3-ketoacyl-CoA thiolase (EC 2.3.1.16) OR Acetyl-CoA acetyltransferase (EC 2.3.1.9) OR 3-ketoacyl-CoA thiolase [fadN-fadA-fadE operon] (EC 2.3.1.16) OR 3-ketoacyl-CoA thiolase 2 [fadN-fadA-fadE operon] (EC 2.3.1.16)
NAD + (S)-Hydroxyhexanoyl-CoA <=> NADH + H+ + 3-Oxohexanoyl-CoA (rxn03249; conditional)
  requires: 3-hydroxyacyl-CoA dehydrogenase (EC 1.1.1.35) OR 3-hydroxyacyl-CoA dehydrogenase [fadN-fadA-fadE operon] (EC 1.1.1.35)
NAD + Hexadecanol <=> NADH + H+ + Hexadecanal (rxn01781; conditional)
H2O + NAD + Hexadecanal <=> NADH + 2 H+ + Palmitate (rxn01247; conditional)
ATP + CoA + Palmitate => PPi + AMP + H+ + Palmitoyl-CoA (rxn00947; conditional)
  requires: Long-chain-fatty-acid--CoA ligase (EC 6.2.1.3)
Palmitoyl-CoA + Carnitine => CoA + L-Palmitoylcarnitine (rxn01409; conditional)
FAD + H+ + Glutaryl-CoA => CO2 + Crotonyl-CoA + FADH2 (rxn01802; conditional)
  requires: acyl-CoA dehydrogenase AND Glutaryl-CoA dehydrogenase (EC 1.3.8.6) AND Glutaryl-CoA dehydrogenase (EC 1.3.99.7)
(S)-3-Hydroxydodecanoyl-CoA <=> H2O + (2E)-Dodecenoyl-CoA (rxn02911; conditional)
  requires: Enoyl-CoA hydratase (EC 4.2.1.17) OR Enoyl-CoA hydratase (EC 4.2.1.17) => degradation of branched-chain amino acids and alpha-keto acids
FAD + H+ + Lauroyl-CoA <=> FADH2 + (2E)-Dodecenoyl-CoA (rxn02720; conditional)
  requires: Acyl-CoA dehydrogenase (EC 1.3.8.1), Mycobacterial subgroup FadE23 OR Fatty-acyl-CoA oxidase (EC 1.3.3.6), related to yeast fatty acid beta-oxidation enzyme POX1 OR Acyl-CoA dehydrogenase, short-chain specific (EC 1.3.8.1) OR Acyl-CoA dehydrogenase (EC 1.3.8.1), Mycobacterial subgroup FadE1 OR Acyl-CoA dehydrogenase (EC 1.3.8.1), Mycobacterial subgroup FadE2 OR Acyl-CoA dehydrogenase (EC 1.3.8.1), Mycobacterial subgroup FadE4 OR Acyl-CoA dehydrogenase, long-chain specific (EC 1.3.8.8) OR Acyl-CoA dehydrogenase (EC 1.3.8.7) OR acyl-CoA dehydrogenase
CoA + 3-Oxotetradecanoyl-CoA => Acetyl-CoA + Lauroyl-CoA (rxn06510; conditional)
  requires: 3-ketoacyl-CoA thiolase [isoleucine degradation] (EC 2.3.1.16) OR 3-ketoacyl-CoA thiolase (EC 2.3.1.16) OR 3-ketoacyl-CoA thiolase [fadN-fadA-fadE operon] (EC 2.3.1.16) OR 3-ketoacyl-CoA thiolase 2 [fadN-fadA-fadE operon] (EC 2.3.1.16)
NAD + (S)-3-Hydroxytetradecanoyl-CoA <=> NADH + H+ + 3-Oxotetradecanoyl-CoA (rxn06777; conditional)
  requires: 3-hydroxyacyl-CoA dehydrogenase (EC 1.1.1.35) OR 3-hydroxyacyl-CoA dehydrogenase [fadN-fadA-fadE operon] (EC 1.1.1.35)
NAD + (S)-3-Hydroxyhexadecanoyl-CoA <=> NADH + H+ + 3-Oxopalmitoyl-CoA (rxn03239; conditional)
  requires: 3-hydroxyacyl-CoA dehydrogenase (EC 1.1.1.35) OR 3-hydroxyacyl-CoA dehydrogenase [fadN-fadA-fadE operon] (EC 1.1.1.35)
CoA + 3-Oxopalmitoyl-CoA => Acetyl-CoA + Myristoyl-CoA (rxn02804; conditional)
  requires: 3-ketoacyl-CoA thiolase [isoleucine degradation] (EC 2.3.1.16) OR 3-ketoacyl-CoA thiolase (EC 2.3.1.16) OR 3-ketoacyl-CoA thiolase [fadN-fadA-fadE operon] (EC 2.3.1.16) OR 3-ketoacyl-CoA thiolase 2 [fadN-fadA-fadE operon] (EC 2.3.1.16)
(S)-3-Hydroxyhexadecanoyl-CoA <=> H2O + (2E)-Hexadecenoyl-CoA (rxn03240; conditional)
  requires: Enoyl-CoA hydratase (EC 4.2.1.17) OR Enoyl-CoA hydratase (EC 4.2.1.17) => degradation of branched-chain amino acids and alpha-keto acids
FAD + H+ + Palmitoyl-CoA <=> FADH2 + (2E)-Hexadecenoyl-CoA (rxn00946; conditional)
  requires: Acyl-CoA dehydrogenase (EC 1.3.8.1), Mycobacterial subgroup FadE23 OR Fatty-acyl-CoA oxidase (EC 1.3.3.6), related to yeast fatty acid beta-oxidation enzyme POX1 OR Acyl-CoA dehydrogenase, short-chain specific (EC 1.3.8.1) OR Acyl-CoA dehydrogenase (EC 1.3.8.1), Mycobacterial subgroup FadE1 OR Acyl-CoA dehydrogenase (EC 1.3.8.-), Mycobacterial subgroup FadE13 OR Acyl-CoA dehydrogenase (EC 1.3.8.1), Mycobacterial subgroup FadE2 OR Acyl-CoA dehydrogenase (EC 1.3.8.1), Mycobacterial subgroup FadE4 OR Acyl-CoA dehydrogenase, long-chain specific (EC 1.3.8.8) OR Acyl-CoA dehydrogenase (EC 1.3.8.7) OR acyl-CoA dehydrogenase OR Acyl-coenzyme A dehydrogenase FadE (EC 1.3.8.-)
(S)-3-Hydroxytetradecanoyl-CoA <=> H2O + (2E)-Tetradecenoyl-CoA (rxn03241; conditional)
  requires: Enoyl-CoA hydratase (EC 4.2.1.17) OR Enoyl-CoA hydratase (EC 4.2.1.17) => degradation of branched-chain amino acids and alpha-keto acids
FAD + H+ + Myristoyl-CoA <=> FADH2 + (2E)-Tetradecenoyl-CoA (rxn02803; conditional)
  requires: Acyl-CoA dehydrogenase (EC 1.3.8.1), Mycobacterial subgroup FadE23 OR Fatty-acyl-CoA oxidase (EC 1.3.3.6), related to yeast fatty acid beta-oxidation enzyme POX1 OR Acyl-CoA dehydrogenase (EC 1.3.8.1), Mycobacterial subgroup FadE1 OR Acyl-CoA dehydrogenase (EC 1.3.8.-), Mycobacterial subgroup FadE13 OR Acyl-CoA dehydrogenase (EC 1.3.8.1), Mycobacterial subgroup FadE2 OR Acyl-CoA dehydrogenase (EC 1.3.8.1), Mycobacterial subgroup FadE4 OR Acyl-CoA dehydrogenase, long-chain specific (EC 1.3.8.8) OR Acyl-CoA dehydrogenase (EC 1.3.8.7) OR acyl-CoA dehydrogenase OR Acyl-coenzyme A dehydrogenase FadE (EC 1.3.8.-)
NAD + (S)-3-Hydroxydodecanoyl-CoA <=> NADH + H+ + 3-Oxododecanoyl-CoA (rxn03242; conditional)
  requires: 3-hydroxyacyl-CoA dehydrogenase (EC 1.1.1.35) OR 3-hydroxyacyl-CoA dehydrogenase [fadN-fadA-fadE operon] (EC 1.1.1.35)
CoA + 3-Oxododecanoyl-CoA => Acetyl-CoA + Decanoyl-CoA (rxn03243; conditional)
  requires: 3-ketoacyl-CoA thiolase [isoleucine degradation] (EC 2.3.1.16) OR 3-ketoacyl-CoA thiolase (EC 2.3.1.16) OR 3-ketoacyl-CoA thiolase [fadN-fadA-fadE operon] (EC 2.3.1.16) OR 3-ketoacyl-CoA thiolase 2 [fadN-fadA-fadE operon] (EC 2.3.1.16)
NAD + (S)-Hydroxydecanoyl-CoA <=> NADH + H+ + 3-Oxodecanoyl-CoA (rxn03244; conditional)
  requires: 3-hydroxyacyl-CoA dehydrogenase (EC 1.1.1.35) OR 3-hydroxyacyl-CoA dehydrogenase [fadN-fadA-fadE operon] (EC 1.1.1.35)
CoA + 3-Oxodecanoyl-CoA => Acetyl-CoA + Octanoyl-CoA (rxn02680; conditional)
  requires: 3-ketoacyl-CoA thiolase [isoleucine degradation] (EC 2.3.1.16) OR 3-ketoacyl-CoA thiolase (EC 2.3.1.16) OR 3-ketoacyl-CoA thiolase [fadN-fadA-fadE operon] (EC 2.3.1.16) OR 3-ketoacyl-CoA thiolase 2 [fadN-fadA-fadE operon] (EC 2.3.1.16)
(S)-Hydroxydecanoyl-CoA <=> H2O + (2E)-Decenoyl-CoA (rxn03245; conditional)
  requires: Enoyl-CoA hydratase (EC 4.2.1.17) OR Enoyl-CoA hydratase (EC 4.2.1.17) => degradation of branched-chain amino acids and alpha-keto acids
FAD + H+ + Decanoyl-CoA <=> FADH2 + (2E)-Decenoyl-CoA (rxn03253; conditional)
  requires: Acyl-CoA dehydrogenase (EC 1.3.8.1), Mycobacterial subgroup FadE23 OR Fatty-acyl-CoA oxidase (EC 1.3.3.6), related to yeast fatty acid beta-oxidation enzyme POX1 OR Acyl-CoA dehydrogenase, short-chain specific (EC 1.3.8.1) OR Acyl-CoA dehydrogenase (EC 1.3.8.1), Mycobacterial subgroup FadE1 OR Acyl-CoA dehydrogenase (EC 1.3.8.-), Mycobacterial subgroup FadE13 OR Acyl-CoA dehydrogenase (EC 1.3.8.1), Mycobacterial subgroup FadE2 OR Acyl-CoA dehydrogenase (EC 1.3.8.1), Mycobacterial subgroup FadE4 OR Acyl-CoA dehydrogenase, long-chain specific (EC 1.3.8.8) OR Acyl-CoA dehydrogenase (EC 1.3.8.7) OR acyl-CoA dehydrogenase OR Acyl-coenzyme A dehydrogenase FadE (EC 1.3.8.-)
NAD + (S)-Hydroxyoctanoyl-CoA <=> NADH + H+ + 3-Oxooctanoyl-CoA (rxn03246; conditional)
  requires: 3-hydroxyacyl-CoA dehydrogenase (EC 1.1.1.35) OR 3-hydroxyacyl-CoA dehydrogenase [fadN-fadA-fadE operon] (EC 1.1.1.35)
CoA + 3-Oxooctanoyl-CoA => Acetyl-CoA + Hexanoyl-CoA (rxn03248; conditional)
  requires: 3-ketoacyl-CoA thiolase [isoleucine degradation] (EC 2.3.1.16) OR 3-ketoacyl-CoA thiolase (EC 2.3.1.16) OR 3-ketoacyl-CoA thiolase [fadN-fadA-fadE operon] (EC 2.3.1.16) OR 3-ketoacyl-CoA thiolase 2 [fadN-fadA-fadE operon] (EC 2.3.1.16)
(S)-Hydroxyoctanoyl-CoA <=> H2O + (2E)-Octenoyl-CoA (rxn03247; conditional)
  requires: Enoyl-CoA hydratase (EC 4.2.1.17) OR Enoyl-CoA hydratase (EC 4.2.1.17) => degradation of branched-chain amino acids and alpha-keto acids
FAD + H+ + Octanoyl-CoA <=> FADH2 + (2E)-Octenoyl-CoA (rxn02679; conditional)
  requires: Acyl-CoA dehydrogenase (EC 1.3.8.1), Mycobacterial subgroup FadE23 OR Fatty-acyl-CoA oxidase (EC 1.3.3.6), related to yeast fatty acid beta-oxidation enzyme POX1 OR Acyl-CoA dehydrogenase, short-chain specific (EC 1.3.8.1) OR Acyl-CoA dehydrogenase (EC 1.3.8.1), Mycobacterial subgroup FadE1 OR Acyl-CoA dehydrogenase (EC 1.3.8.-), Mycobacterial subgroup FadE13 OR Acyl-CoA dehydrogenase (EC 1.3.8.1), Mycobacterial subgroup FadE2 OR Acyl-CoA dehydrogenase (EC 1.3.8.1), Mycobacterial subgroup FadE4 OR Acyl-CoA dehydrogenase, long-chain specific (EC 1.3.8.8) OR Acyl-CoA dehydrogenase (EC 1.3.8.7) OR acyl-CoA dehydrogenase OR Acyl-coenzyme A dehydrogenase FadE (EC 1.3.8.-)
(S)-Hydroxyhexanoyl-CoA <=> H2O + (2E)-Hexenoyl-CoA (rxn03250; conditional)
  requires: Enoyl-CoA hydratase (EC 4.2.1.17) OR Enoyl-CoA hydratase (EC 4.2.1.17) => degradation of branched-chain amino acids and alpha-keto acids
FAD + H+ + Hexanoyl-CoA <=> FADH2 + (2E)-Hexenoyl-CoA (rxn03251; conditional)
  requires: Acyl-CoA dehydrogenase (EC 1.3.8.1), Mycobacterial subgroup FadE23 OR Fatty-acyl-CoA oxidase (EC 1.3.3.6), related to yeast fatty acid beta-oxidation enzyme POX1 OR Acyl-CoA dehydrogenase, short-chain specific (EC 1.3.8.1) OR Acyl-CoA dehydrogenase (EC 1.3.8.1), Mycobacterial subgroup FadE1 OR Acyl-CoA dehydrogenase (EC 1.3.8.-), Mycobacterial subgroup FadE13 OR Acyl-CoA dehydrogenase (EC 1.3.8.1), Mycobacterial subgroup FadE2 OR Acyl-CoA dehydrogenase (EC 1.3.8.1), Mycobacterial subgroup FadE4 OR Acyl-CoA dehydrogenase, long-chain specific (EC 1.3.8.8) OR Acyl-CoA dehydrogenase 2 [fadN-fadA-fadE operon] (EC 1.3.8.7) OR Acyl-CoA dehydrogenase (EC 1.3.8.7) OR acyl-CoA dehydrogenase OR Acyl-coenzyme A dehydrogenase FadE (EC 1.3.8.-)
cis,cis-3,6-Dodecadienoyl-CoA <=> trans,cis-Lauro-2,6-dienoyl-CoA (rxn03254; conditional)